# myo
Organism: Drosophila melanogaster

Receptors in cell-cell communication lists:
- babo (Receptor protein serine/threonine kinase babo): listed by FlyPhoneDB, FlyPhoneDB2; TGF beta signaling pathway; high rank; annotation
- put (Receptor protein serine/threonine kinase put): listed by FlyPhoneDB, FlyPhoneDB2; TGF beta signaling pathway; high rank; annotation
- tkv: listed by FlyPhoneDB, FlyPhoneDB2; TGF beta signaling pathway; high rank; annotation
- wit: listed by FlyPhoneDB, FlyPhoneDB2; TGF beta signaling pathway; high rank; annotation
- Appl (Amyloid-beta-like protein): listed by FlyPhoneDB2; other; moderate rank; prediction
- CG42342 (Collagen alpha chain CG42342): listed by FlyPhoneDB2; other; low rank; prediction
- CHOp24: listed by FlyPhoneDB2; other; low rank; prediction
- IA-2: listed by FlyPhoneDB2; other; low rank; prediction
- Nepl21: listed by FlyPhoneDB2; other; low rank; prediction
- PGRP-LC (Peptidoglycan-recognition protein LC): listed by FlyPhoneDB2; other; low rank; prediction
- Sdc (Syndecan): listed by FlyPhoneDB2; other; moderate rank; prediction
- Stim (Stromal interaction molecule homolog): listed by FlyPhoneDB2; other; low rank; prediction
- Syb (Synaptobrevin): listed by FlyPhoneDB2; other; low rank; prediction
- flz (Serine protease filzig): listed by FlyPhoneDB2; other; moderate rank; prediction
- grk (Protein gurken): listed by FlyPhoneDB2; other; low rank; prediction
- grnd (Tumor necrosis factor receptor superfamily member grnd): listed by FlyPhoneDB2; other; low rank; prediction
- nSyb (Neuronal synaptobrevin): listed by FlyPhoneDB2; other; low rank; prediction
- sas (Putative epidermal cell surface receptor): listed by FlyPhoneDB2; other; low rank; prediction
- sax: listed by FlyPhoneDB2; other; moderate rank; prediction